4-(3,6-bis(ethoxycarbonyl)-4,5,6,7-tetrahydrothieno(2,3-c)pyridin-2-ylamino)-4-oxobutanoic acid
Mus musculus, Comparative Toxicogenomics Database, MeSH C544111

Effects on cell and tissue processes:
- 4-(3,6-bis(ethoxycarbonyl)-4,5,6,7-tetrahydrothieno(2,3-c)pyridin-2-ylamino)-4-oxobutanoic acid promotes the reaction [INS1 protein results in increased glucose import], in 3T3-L1 Cells (PMID 12496288)
- 4-(3,6-bis(ethoxycarbonyl)-4,5,6,7-tetrahydrothieno(2,3-c)pyridin-2-ylamino)-4-oxobutanoic acid results in increased glucose import, in 3T3-L1 Cells (PMID 12496288)
- 4-(3,6-bis(ethoxycarbonyl)-4,5,6,7-tetrahydrothieno(2,3-c)pyridin-2-ylamino)-4-oxobutanoic acid results in increased glucose import in response to insulin stimulus, in 3T3-L1 Cells (PMID 12496288)
